Glycerophospholipid metabolism in Bradyrhizobium diazoefficiens (strain JCM 10833 / BCRC 13528 / IAM 13628 / NBRC 14792 / USDA 110)

Class: Membrane lipid metabolism

Member: Glycerol-3-phosphate dehydrogenase [NAD(P)+], gene gpsA (blr0568), UniProt Q89WW0, EC 1.1.1.94
  dihydroxyacetone phosphate + NADH + H(+) => sn-glycerol 3-phosphate + NAD(+) [RHEA:11092]
  dihydroxyacetone phosphate + NADPH + H(+) => sn-glycerol 3-phosphate + NADP(+) [RHEA:11096]
  Location: Cytoplasm
  Function: Catalyzes the reduction of the glycolytic intermediate dihydroxyacetone phosphate (DHAP) to sn-glycerol 3-phosphate (G3P), the key precursor for phospholipid synthesis.
  Evidence for the pathway: by sequence model
